MNXR205025: reaction in the MetaNetX namespace

Reaction: L-histidine + L-lysine + glycine = Histidyl-Lysyl-Lysine + 2 H2O
Not balanced or not checked.
Compounds:
- L-histidine (MNXM1107769; chebi:57595), C6H9N3O2, charge 0, SMILES [NH3+][C@@H](CC1=CNC=N1)C(=O)[O-]
- L-lysine (MNXM1364268; chebi:32551), C6H15N2O2, charge 1, SMILES [NH3+]CCCC[C@H]([NH3+])C(=O)[O-]
- glycine (MNXM29; chebi:57305), C2H5NO2, charge 0, SMILES [NH3+]CC(=O)[O-]
- Histidyl-Lysyl-Lysine (MNXM1560621; vmhM:hisglylys), C18H32N7O4, charge -1, SMILES NCCCCC(N=C(O)C(CCCCN)N=C([O-])C(N)CC1=CN=CN1)C(=O)O
- H2O (WATER; mnx:WATER), H2O, charge 0, SMILES [H]O[H]

The same reaction in each source database:
- VMH HISGLYLYSr: 2 Water + Histidyl-Lysyl-Lysine => Glycine + L-lysine + L-histidine
